Text mining of the figure suggests these Homo sapiens genes: MCAT, NDUFAB1, PPT1

Caption: Transcriptional inhibition of the fatty acid biosynthesis (FAB) from L. plantarum WCFS1 by olive oil. (A) Schematic diagram of the type II FAB pathway according to the annotated genes in L. plantarum WCFS1. PDHc (PDH complex; ∗ see text for genes affected within this complex); PFL (pyruvate formate lyase); AccABCD (Acetyl-CoA carboxylase); FabD (Malonyl-CoA:ACP transacylase); FabH, FabF (β-Ketoacyl-ACP synthase); FabG (β-Ketoacyl-ACP reductase); FabI (enoyl-ACP reductase). (B) Schematic diagram of the pathway required to get the physiologically active form of the acyl carrier protein (ACP) according to the annotated genes in L. plantarum WCFS1. KDTB pantetheine-phosphate adenylyltransferase; CoAE (Dephospho-CoA kinase). PPT (4′-phosphopantetheinyl transferase). (), Stages transcriptionally downregulated by olive oil.
Paper: Transcriptional Reprogramming at Genome-Scale of Lactobacillus plantarum WCFS1 in Response to Olive Oil Challenge. María Esteban-Torres, et al. Front Microbiol. 2017;8:244. PMC5313477, F2
Pathway figure: Transcriptional inhibition of the fatty acid biosynthesis (FAB) from L
